Chemical structures of molecules inhibiting HIF-1A pathway
HIF-1α pathway: role, regulation and intervention for cancer therapy. Georgina N. Masoud, et al. Acta Pharm Sin B. 2015 Sep;5(5):378-389. PMC4629436, F6

Chemical structures of molecules inhibiting HIF-1α pathway. Topotecan (3a): R1=OH, R2=CH2N(CH3)2, R3=H, R4=H; EZN-2208 (3b): R1=OH, R2=H, R3=CH2-CH3, R4=CO=CH2NHCOCH2O-(40k 4-arm-PEG); SN38 (3c): R1= OH, R2= H, R3= CH2CH3, R4=H; Everolimus (4a): R1=CH2CH2OH; Sirolimus (4b): R=OCH3; 2ME2 (8a): R1=OH, single bond, R2=OH; ENDM-1198 (8b): R1=CONH2, double bond, R2=H; ENMD-1200 (8c): R1=CONH2, single bond, R2==CH2; ENMD-1237 (8d): R1=CONH2, single bond, R2=H; GA (9a): R=OCH3; 17-AAG (9b): R=–CH2NHCH2CH=CH2; 17AG (9c): R=NH2; 17-DMAG (9d): R=–CH2NH(CH2)2N(CH3)2.
